Pathway figure: Summary of the complex pharmacology of the CB1 receptor allosteric modulators
Paper: CB1 Receptor Allosteric Modulators Display Both Agonist and Signaling Pathway Specificity. Gemma L. Baillie, et al. Mol Pharmacol. 2013 Feb;83(2):322-338. PMC3558808, F11

Caption: Summary of the complex pharmacology of the CB1 receptor allosteric modulators. Left, the effect of Org 27569 alone, and right, the effect of Org 27569 on binding and signaling of the CB1 receptor orthosteric ligand CP55940.
